GEP4 (SGD:S000001142)
Organism: Saccharomyces cerevisiae S288C
Type: Gene Ontology causal activity model

Annotated activities:
- GEP4 acts in cardiolipin biosynthetic process [PMID 20485265]
- GEP4 has phosphatidylglycerophosphatase activity [PMID 20485265]
Other statements:
- GEP4 (located in mitochondrial matrix) [PMID 20485265]
- GEP4 (located in mitochondrion) [PMID 16823961]